Action of MNKs
Deeping in the Role of the MAP-Kinases Interacting Kinases (MNKs) in Cancer. Celia Pinto-Díez, et al. Int J Mol Sci. 2020 Apr;21(8):2967. PMC7215568, F2

Mechanism of Action of MNKs. Activation of MNKs occurs through the activation of the Ras/Raf/ERK cell signaling pathway and p38 MAPK pathway. Likewise, the activation of the PI3K/AKT/mTOR pathway in response to growth factors, among others, stimulates the binding of MNK to mTORC1, regulating the formation of the mTORC1/TELO2/DDB1 complex. MNKs phosphorylate eIF4E and other substrates controlling the expression of specific proteins involved in cell growth, apoptosis and metastasis.

Text mining of the figure suggests these Homo sapiens genes: GRB2, MTOR, DEPTOR, TELO2, EIF4E, HNRNPA1, SPRY2, ANGPTL4, CTNNB1, CCND1, NDRG1, NODAL, XIAP, SMAD2, CDK2, ZEB1
